Regulon: GntR regulon
Organism: Pseudomonas mendocina ymp
Source: RegPrecise 3
Regulator type: Transcription factor
Regulation mode: repressor
Size: 4 genes in 1 operons
Method: comparative genomics reconstruction; positions are relative to the first gene's start codon
Biological process: Gluconate utilization
Effector: Gluconate
Regulator family: LacI
Regulator locus tag: Pmen_2566
Regulog: GntR - Pseudomonadaceae

Regulated operons:
Operon gntKZ-gntY-gntX-gntR
  Site: TTTGGATAGCGCTAACATCC at -67 (score 4.5)
  gntKZ (Pmen_2569): Thermoresistant gluconokinase (EC 2.7.1.12) / Predicted gluconate TRAP family transporter DctM subunit fusion
  gntY (Pmen_2568): Predicted gluconate TRAP family transporter, DctQ subunit
  gntX (Pmen_2567): Predicted gluconate TRAP family transporter, DctP subunit
  gntR (Pmen_2566): Gluconate utilization transcriptional regulator GntR, LacI family
